PEX7: innate immunity interactions
Curated in InnateDB. Organism: Homo sapiens.

BCL6 interacts with PEX7 (physical association; PEX7 dna). chromatin immunoprecipitation assay, germinal center B cell, tonsil, PMID 19965633